# 3alpha,7alpha,12alpha-Trihydroxy-5beta-cholestane + Oxygen + 2 H+ + 2 Reduced adrenal ferredoxin <=> 3alpha,7alpha,12alpha,26-Tetrahydroxy-5beta-cholestane + H2O + 2 Oxidized adrenal ferredoxin
KEGG reaction R04807

Equation
3alpha,7alpha,12alpha-Trihydroxy-5beta-cholestane + Oxygen + 2 H+ + 2 Reduced adrenal ferredoxin <=> 3alpha,7alpha,12alpha,26-Tetrahydroxy-5beta-cholestane + H2O + 2 Oxidized adrenal ferredoxin

Compounds
* H2O (C00001, H2O)
* Oxygen (C00007, O2)
* H+ (C00080, H)
* Reduced adrenal ferredoxin (C00662)
* Oxidized adrenal ferredoxin (C00667)
* 3alpha,7alpha,12alpha,26-Tetrahydroxy-5beta-cholestane (C05446, C27H48O4)
* 3alpha,7alpha,12alpha-Trihydroxy-5beta-cholestane (C05454, C27H48O3)

Substrate-product pairs
* 3alpha,7alpha,12alpha,26-Tetrahydroxy-5beta-cholestane / 3alpha,7alpha,12alpha-Trihydroxy-5beta-cholestane (RC01216)

Pathways
* Primary bile acid biosynthesis (map00120)
* Metabolic pathways (map01100)

Modules
* Bile acid biosynthesis, cholesterol => cholate/chenodeoxycholate (M00104)

Enzymes
* cholestanetriol 26-monooxygenase (EC 1.14.15.15)

Orthologs
* cholestanetriol 26-monooxygenase (CYP27A1, K00488): human CYP27A1

Cross-references
* RHEA: 14376
